Glycerophospholipid metabolism in Corynebacterium striatum
Subsystem of iCstrKCNa01FB23 (BioModels MODEL2304270005), a genome-scale metabolic model of Corynebacterium striatum. It holds 2 reactions and 3 genes.

reaction | equation | compartment | EC | gene rule | PMID
Glycerophosphodiester phosphodiesterase (Glycerophosphoethanolamine) | Sn-Glycero-3-phosphoethanolamine + H2O → Ethanolamine + Glycerol 3-phosphate + H+ | cytosol | 3.1.4.46 | WP_049191711 | -
Glycerol-3-phosphate dehydrogenase (NAD) | Glycerol 3-phosphate + NAD+ ⇌ Dihydroxyacetone phosphate + H+ + NADH | cytosol | 1.1.1.94 | WP_086890589 or WP_086891481 | -